Pathway figure: Core components of the apoptotic machinery
Paper: Death of developing neurons: New insights and implications for connectivity. Martijn P.J. Dekkers, et al. J Cell Biol. 2013 Nov 11;203(3):385-393. PMC3824005, F1
Candidate Homo sapiens genes, from OCR of the figure and alias matching: DCC, BAX, TNF

Caption: Core components of the apoptotic machinery. The likelihood that a neuron undergoes apoptosis is determined by the interplay of the tightly interlinked apoptotic machinery, many components of which are highly conserved between species. The critical, and often terminal, step in programmed cell death is the proteolytic activation of the executor caspases (such as caspase 3, 6, 7) by the initiator caspases (i.e., caspase 8, 9, and 10; ). In mammalian cells, initiation of the executor caspases is regulated by two distinct protein cascades: the intrinsic pathway, also known as the mitochondrial pathway, and the extrinsic pathway. The intrinsic pathway integrates a number of intra- and extracellular signal modalities, such as redox state (for example, the reactive oxygen species; ), DNA damage (), ER stress () and growth factor deprivation (; ; ), or activation of the p75NTR neurotrophin receptor by pro-neurotrophins (). The stressors converge onto pro- and anti-apoptotic members of the Bcl-2 protein family (for example: BCL-2, BCL-Xl, BAX, and tBID; ). These proteins regulate the release of cytochrome c from mitochondria, which activates the initiator caspase 9 through Apaf1 (). The extrinsic pathway links activation of ligand-bound death receptors (such as Fas/CD95 and TNFR) to the initiator caspase 8 and 10, through formation of the death-inducing signaling complex (DISC; ; ). Together with additional regulatory elements (including the Inhibitors of apoptosis proteins [IAP]; ) and cFLIP (; ), the apoptotic machinery forms a balance that determines the propensity of the neuron to undergo apoptosis.
